Pathway: S-adenosylmethioninamine biosynthesis
Organism: Buchnera aphidicola subsp. Schizaphis graminum (strain Sg)

Class: Amine and polyamine biosynthesis

Sub-pathway: S-adenosylmethioninamine from S-adenosyl-L-methionine
Step 1 of 1: S-adenosylmethionine decarboxylase proenzyme, gene speD (BUsg_202), UniProt Q8K9T6, EC 4.1.1.50
  S-adenosyl-L-methionine + H(+) = S-adenosyl 3-(methylsulfanyl)propylamine + CO2 [RHEA:15981]
  Cofactors: pyruvate
  Evidence for the pathway: by sequence model
